# Lrfn5
Organism: Mus musculus
Protein name: Leucine-rich repeat and fibronectin type-III domain-containing protein 5

Receptors in cell-cell communication lists:
1. Ptprd (Receptor-type tyrosine-protein phosphatase delta): listed by CellChatDB v2, ConnectomeDB2025, OmniPath ligrecextra; PTPR signalling; cell-cell contact; stimulation; PMID 29674953, 23916315, 27225731, 32822567, 29348579
2. Ptprf (Receptor-type tyrosine-protein phosphatase F): listed by CellChatDB v2, ConnectomeDB2025, OmniPath ligrecextra; PTPR signalling; cell-cell contact; stimulation; PMID 29674953, 23916315, 27225731, 32822567
3. Ptprs (Receptor-type tyrosine-protein phosphatase S): listed by CellChatDB v2, ConnectomeDB2025, OmniPath ligrecextra; PTPR signalling; cell-cell contact; stimulation; PMID 29674953, 23916315, 27225731, 32822567
4. Lrfn5 (Leucine-rich repeat and fibronectin type-III domain-containing protein 5): listed by ConnectomeDB2025; PMID 18227064